L-proline biosynthesis in Gloeothece citriformis (strain PCC 7424) (Cyanothece sp. (strain PCC 7424))

Class: Amino-acid biosynthesis

Sub-pathway: L-glutamate 5-semialdehyde from L-glutamate
Step 1 of 2: Glutamate 5-kinase, gene proB (PCC7424_2164), UniProt B7KGB7, EC 2.7.2.11
  L-glutamate + ATP = L-glutamyl 5-phosphate + ADP [RHEA:14877]
  Location: Cytoplasm
  Evidence for the pathway: by sequence model
